EC 5.3.1.32: (4S)-4-hydroxy-5-phosphonooxypentane-2,3-dione isomerase (BRENDA)
MetaCyc pathways: autoinducer AI-2 degradation

Protein:
- Salmonella enterica, Salmonella enterica serovar Typhimurium [Xavier 2007]
- D3QT67; Escherichia coli O55:H7, Escherichia coli O55:H7 CB9615 [Marques 2011]

Natural substrates and products:
- (4S)-4-hydroxy-5-phosphonooxypentane-2,3-dione -> 3-hydroxy-5-phosphonooxypentane-2,4-dione ((4S)-4-hydroxy-5-phosphonooxypentane-2,3-dione i.e. autoinducer 2 i.e. AI-2. The enzyme participates in a degradation pathway of the bacterial quorum-sensing autoinducer molecule AI-2); Salmonella enterica, Salmonella enterica serovar Typhimurium [Xavier 2007]
- (4S)-4-hydroxy-5-phosphonooxypentane-2,3-dione -> 3-hydroxy-5-phosphonooxypentane-2,4-dione ((4S)-4-hydroxy-5-phosphonooxypentane-2,3-dione i.e. autoinducer 2 i.e. AI-2. The enzyme participates in a degradation pathway of the bacterial quorum-sensing autoinducer molecule AI-2. AI-2 mediates interspecies communication and facilitates regulation of bacterial behaviors such as biofilm formation and virulence); Escherichia coli O55:H7, Escherichia coli O55:H7 CB9615 [Marques 2011]

Substrates and products:
- (4S)-4-hydroxy-5-phosphonooxypentane-2,3-dione -> 3-hydroxy-5-phosphonooxypentane-2,4-dione ((4S)-4-hydroxy-5-phosphonooxypentane-2,3-dione i.e. autoinducer 2 i.e. AI-2); Salmonella enterica, Salmonella enterica serovar Typhimurium, Escherichia coli O55:H7, Escherichia coli O55:H7 CB9615 [Xavier 2007, Marques 2011]

Inhibitors (-):
- diethyldicarbonate; Escherichia coli O55:H7 [Marques 2011]

Specific activity:
- 0.8 µmol/min/mg (pH 7.2, 30°C, mutant enzyme H70A); Escherichia coli O55:H7 [Marques 2011]
- 20.4 µmol/min/mg (pH 7.2, 30°C, mutant enzyme N25A); Escherichia coli O55:H7 [Marques 2011]
- 61 µmol/min/mg (pH 7.2, 30°C, wild-type enzyme); Escherichia coli O55:H7 [Marques 2011]

Function:
- malfunction (an lsrG deletion mutant accumulates at least 10times more (4S)-4-hydroxy-2,3-pentanedione 5-phosphate than wild type cells. The lsrG mutant has increased expression of the lsr operon and an altered profile of (S)-4,5-dihydroxy-2,3-pentanedione (autoinducer-2, AI-2) accumulation and removal); Escherichia coli O55:H7 [Marques 2011]
- metabolism (the enzyme participates in a degradation pathway of the bacterial quorum-sensing autoinducer molecule AI-2); Salmonella enterica, Escherichia coli O55:H7 [Xavier 2007, Marques 2011]

Variants:
- E54A (no activity); Escherichia coli O55:H7 [Marques 2011]
- H65A (no activity); Escherichia coli O55:H7 [Marques 2011]
- H70A (specific activity is about 1% compared to wild-type activity); Escherichia coli O55:H7 [Marques 2011]
- N25A (specific activity is about 35% compared to wild-type activity); Escherichia coli O55:H7 [Marques 2011]

pH optimum:
- 7.2 (assay at); Escherichia coli O55:H7 [Marques 2011]

Temperature optimum:
- 30 °C (assay at); Escherichia coli O55:H7 [Marques 2011]

Crystal structure:
- crystals of wild-type enzyme with the His6 tag removed are grown via the sitting drop method with a well solution of 1.65 M sodium citrate, pH 6.5. Crystals are cryoprotected in paratone and flash-frozen in the diffractometer cryostream; Escherichia coli O55:H7 [Marques 2011]

Cloning:
- overexpression in Escherichia coli as an N-terminal His6-tagged fusion protein; Escherichia coli O55:H7 [Marques 2011]

Names used:
- lsrG; Salmonella enterica, Escherichia coli O55:H7 [Xavier 2007, Marques 2011]
- phospho-AI-2 isomerase; Salmonella enterica, Escherichia coli O55:H7 [Xavier 2007, Marques 2011]

References:
[Xavier 2007] Xavier, K.B.; Miller, S.T.; Lu, W.; Kim, J.H.; Rabinowitz, J.; Pelczer, I.; Semmelhack, M.F.; Bassler, B.L. Phosphorylation and processing of the quorum-sensing molecule autoinducer-2 in enteric bacteria (2007), ACS Chem. Biol., 2, 128-136.
[Marques 2011] Marques, J.C.; Lamosa, P.; Russell, C.; Ventura, R.; Maycock, C.; Semmelhack, M.F.; Miller, S.T.; Xavier, K.B. Processing the interspecies quorum-sensing signal autoinducer-2 (AI-2): characterization of phospho-(S)-4,5-dihydroxy-2,3-pentanedione isomerization by LsrG protein (2011), J. Biol. Chem., 286, 18331-18343.